WDR45L: innate immunity interactions
Curated in InnateDB. Organism: Homo sapiens.

- BRD4 interacts with WDR45L (physical association; WDR45L dna). chromatin immunoprecipitation assay, epithelial cell, prostate cancer cell line, PMID 27223260
- ERG interacts with WDR45L (physical association; WDR45L dna). chromatin immunoprecipitation assay, epithelial cell, prostate cancer cell line, PMID 27223260
- WDR45L interacts with ELAVL1 (physical association; WDR45L rna). anti bait coimmunoprecipitation, epithelial cell, cervical cancer cell line, PMID 19322201